SynGO synapse annotation of Rims2
GO-CAM causal activity model. Organism: Mus musculus.
Rationale: RIM1/RIM2 double knockout cultures have a reduction in the size of the sucrose pool at inhibitory synapses, demonstrating a role for RIM proteins in vesicle priming (fig 1c). This is mediated by activation of Munc13 through the Zinc finger domain (figures 3,4 5 and 6). Due to the strong homology between RIM1 and RIM2, both proteins are assumed to be redundant in this process. Action potential mediated pool measurements have confirmed a role in priming at the calyx of Held (Han et.al. 2011), and sucrose pool measurements in cultured neurons have confirmed this role at excitatory synapses (Kaeser et.al. 2011).. Experimental description: High-density hippocampal cultures were prepared from newborn mice and infected with lentiviruses as described (Kaeser et al., 2009).

Annotated activities:
1. activity of Rims2 [cell-based assay, knockout, patch-clamp recording: PMID 21262469]
   part of: synaptic vesicle priming (occurs in GABA-ergic synapse (part of hippocampal formation)) [PMID 21262469]

2. activity of Rims2 [cell-based assay, knockout, patch-clamp recording: PMID 21262469]
   part of: synaptic vesicle priming (occurs in glutamatergic synapse (part of hippocampal formation)) [PMID 21262469]

Gene products: Rims2